MNXR135357: reaction in the MetaNetX namespace

Reaction: 5,6beta-Epoxy-5alpha-cholestane = 5alpha-Cholestan-5,6beta-diol
Not balanced or not checked.
Compounds:
- 5,6beta-Epoxy-5alpha-cholestane (MNXM10285; seedM:cpd12725)
- 5alpha-Cholestan-5,6beta-diol (MNXM10346; seedM:cpd12726)
EC numbers: 3.3.2.-

The same reaction in each source database:
- ModelSEED rxn06788: 5,6beta-Epoxy-5alpha-cholestane = 5alpha-Cholestan-5,6beta-diol
